A drug

Efficacy
- Pharmaceutic aid (ointment base)

This drug is Petrolatum (USP).
KEGG drug D05331
Also called: Yellow petrolatum (JP17)

Classification
- Therapeutic category of drugs in Japan > 7  Agents not mainly for therapeutic purpose > 71  Dispensing medicines > 712  Ointment bases > 7121  Oil bases
- Risk category of Japanese OTC drugs > Third-class OTC drugs > Inorganic and organic chemicals > Vaseline
- Pharmaceutical additives in Japan > Base
- Drugs listed in the Japanese Pharmacopoeia > Chemicals

Comment
- Therapeutic category: 7121
- Product: D05331<JP>

Cross-references
- CAS: 8009-03-8
- PubChem: 17398284
